Target: HUS1B
Organism: Homo sapiens
Identifier: Q8NHY5
Protein name: Checkpoint protein HUS1B

Regulation collected from pathway and interaction resources:
Binding partners, no direction known: RAD1 [HINT, HPRD, Lit-BM-17; PMID 11944979, 33961781]; RAD9A [HINT, HPRD; PMID 11944979, 14611806, 33961781]

Intercellular roles and location: intracellular